Organism: Streptococcus pyogenes serotype M12 (strain MGAS2096)

Sub-pathway: D-galactose 6-phosphate and beta-D-glucose from lactose 6-phosphate
Step 1 of 1: 6-phospho-beta-galactosidase, gene lacG (MGAS2096_Spy1657), UniProt Q1J9V2, EC 3.2.1.85
  a 6-phospho-beta-D-galactoside + H2O = D-galactose 6-phosphate + an alcohol [RHEA:24568]
  Evidence for the pathway: by sequence model

Pathway: lactose degradation (carbohydrate metabolism) in Streptococcus pyogenes serotype M12 (strain MGAS2096).
